# Dual specificity protein phosphatase 10 (gene DUSP10, UniProt Q0IID7, BMDBP00181)

Organism: Bos taurus
Type: enzyme
EC: 3.1.3.16, 3.1.3.48
General function: Signal transduction mechanisms
Specific function: Protein phosphatase involved in the inactivation of MAP kinases. Has a specificity for the MAPK11/MAPK12/MAPK13/MAPK14 subfamily. It preferably dephosphorylates p38.

## Associated metabolites
L-Tyrosine; Phosphate